One subsystem of Ankrah2021 - Genome scale metabolic model of Drosophila gut microbe Lactobacillus brevis (BioModels MODEL2002040005), a genome-scale metabolic model of Levilactobacillus brevis: 1 reaction and 4 genes.

1. Lipoate-ATP adenylate transferase, EC 2.7.7.63, 6.3.1.20
   ATP + Lipoate ⇌ lipoyl-AMP + Diphosphate  (cytoplasm)
   Genes: LbDm2_2335 or LbDm2_1156 or LbDm2_2679 or LbDm2_1502

Subsystem: Lipoate metabolism